# DNA-(apurinic or apyrimidinic site) lyase
KEGG ortholog K01741
EC: 4.2.99.18

Functional classification:
  KEGG Orthology (KO) > Not Included in Pathway or Brite > Unclassified: metabolism > Enzymes with EC numbers
  Enzymes > 4. Lyases > 4.2  Carbon-oxygen lyases > 4.2.99  Other carbon-oxygen lyases > 4.2.99.18  DNA-(apurinic or apyrimidinic site) lyase

Cross-references:
  GO: 0003906

References:
  Sartori AA et al. Pa-AGOG, the founding member of a new family of archaeal 8-oxoguanine DNA-glycosylases. Nucleic Acids Res 32:6531-9 (2004) doi:10.1093/nar/gkh995
